Pathway: glycine biosynthesis
Organism: Nocardia farcinica (strain IFM 10152)

Class: Amino-acid biosynthesis

Sub-pathway: glycine from L-serine
Step 1 of 1: Serine hydroxymethyltransferase, gene glyA (NFA_48130), UniProt Q5YQ76, EC 2.1.2.1
  (6R)-5,10-methylene-5,6,7,8-tetrahydrofolate + glycine + H2O = (6S)-5,6,7,8-tetrahydrofolate + L-serine [RHEA:15481]
  Cofactors: pyridoxal 5'-phosphate
  Location: Cytoplasm
  Function: Catalyzes the reversible interconversion of serine and glycine with tetrahydrofolate (THF) serving as the one-carbon carrier. This reaction serves as the major source of one-carbon groups required for the biosynthesis of purines, thymidylate, methionine, and other important biomolecules. Also exhibits THF-independent aldolase activity toward beta-hydroxyamino acids, producing glycine and aldehydes, via a retro-aldol mechanism.
  Evidence for the pathway: by sequence model
